EC 1.14.18.1: tyrosinase (BRENDA) (part 8 of 21)
Reaction: 2 L-dopa + O2 = 2 dopaquinone + 2 H2O

Otavio de Faria, R.; Moure, V.R.; Balmant, W.; Lopes de Almeida Amazonas, M.A.; Krieger, N.; Mitchell, D.A. The tyrosinase produced by Lentinula boryana (Berk. & Mont.) Pegler suffers substrate inhibition by L-DOPA (2007), Food Technol. Biotechnol., 45, 334-340.
Organisms: Lentinula boryana
Substrates and products: L-dopa + 1/2 O2 -> L-dopaquinone + H2O
Inhibitors (-): L-Dopa
Ki: 72 mM for L-Dopa
KM: 1.9 mM for L-Dopa (preparation shows substrate inhibition kinetics with L-dopa (3,4-dihydroxy-L-phenylalanine))
Subunits: the purified preparation gives three bands, 1 * 20000 + 1 * 27000 + 1 * 47000, SDS-PAGE
Molecular weight: 20000 Da (the purified preparation gives three bands, 1 * 20000 + 1 * 27000 + 1 * 47000, SDS-PAGE); 27000 Da (the purified preparation gives three bands, 1 * 20000 + 1 * 27000 + 1 * 47000, SDS-PAGE); 47000 Da (the purified preparation gives three bands, 1 * 20000 + 1 * 27000 + 1 * 47000, SDS-PAGE)
pH optimum: 6
Thermal stability: 50 °C (half-life 10 min); 60 °C (half-life 1 min)
Purification: purified with ammonium sulfate precipitation followed by ion exchange chromatography on a DEAE Sepharose column, obtaining a yield of 33% and a 5.3fold enrichment
Names used: catecholase; Diphenol oxidase; L-DOPA:oxygen oxidoreductase; polyphenol oxidase; tyrosinase

Gouzi, H.; Benmansour, A. Partial purification and characterization of polyphenol oxidase extracted from Agaricus bisporus (J.E.Lange) Imbach (2007), Int. J. Chem. React. Eng., 5, A76.
Organisms: Agaricus bisporus
Protein: Agaricus bisporus (J.E.Lange) Imbach
Substrates and products: L-tyrosine + O2 + AH2 -> L-dopa + H2O + A; the enzyme shows low activity using mono- and triphenols as substrates but much greater activity with the diphenolic substrate; phenol + O2 + AH2 -> catechol + H2O + A; phloroglucinol + 1/2 O2 -> ?; pyrocatechol + 1/2 O2 -> 1,2-benzoquinone + H2O; pyrogallol + 1/2 O2 -> ?
Inhibitors (-): benzoic acid (effects of inhibitors on mushroom PPO are determined by using pyrogallol as substrate); L-cysteine (effects of inhibitors on mushroom PPO are determined by using pyrogallol as substrate); Sodium azide (effects of inhibitors on mushroom PPO are determined by using pyrogallol as substrate); Sodium fluoride (effects of inhibitors on mushroom PPO are determined by using pyrogallol as substrate)
KM: 0.4 mM for pyrocatechol (Lineweaver-Burk plot of pyrocatechol oxidation by the mushroom PPO); 1.4 mM for pyrogallol (Lineweaver-Burk plot of pyrogallol oxidation by the mushroom PPO)
Specific activity: the monophenolase activity is 3.35 EU/ml, and the diphenolase activity is 189.3 EU/ml. The specific acitivity after purification is 0.71 EU/mg for cresolase and 40.1 EU/mg for catecholase
pH optimum: 5.3 (PPO activity shows two pH optima, at 5.3 and 7.0 at 25°C when pyrogallol is used as the substrate); 7 (PPO activity shows two pH optima, at 5.3 and 7.0 at 25°C when pyrogallol is used as the substrate)
Temperature range: 25-70 °C (determination of the temperature stability of mushroom PPO)
Thermal stability: 35 °C (the enzyme is not very heat stable, and its activity decreases when incubated at the temperatures higher than 35°C)
Storage: PPO is relatively stable at -15°C for 44 days.
Purification: a 2fold purification in monophenolase and diphenolase activities is achieved by ammonium sulfate fractionation
Names used: monophenol, o-diphenol:oxygen oxidoreductase; polyphenol oxidase; PPO; tyrosinase (a real tyrosinase because it shows both diphenolase and monophenolase activities)

Cabanes, J.; Escribano, J.; Gandia-Herrero, F.; Garcia-Carmona, F.; Jimenez-Atienzar, M. Partial purification of latent polyphenol oxidase from peach (Prunus persica L. Cv. Catherina). Molecular properties and kinetic characterization of soluble and membrane-bound forms (2007), J. Agric. Food Chem., 55, 10446-10451.
Organisms: Prunus persica
Protein: Prunus persica L. Cv. Catherina
Substrates and products: 4-tert-butylcatechol + 1/2 O2 -> 4-(tert-butyl)benzo-1,2-quinone + H2O
Activators (+): SDS (soluble and membrane-bound peach polyphenol oxidase are activated by acid shock and the detergent SDS)
KM: 0.263 mM for 4-tert-butylcatechol (soluble (PPO-S) peach polyphenol oxidase without SDS); 0.3 mM for 4-tert-butylcatechol (membrane-bound (PPO-B) peach polyphenol oxidase without SDS); 0.85 mM for 4-tert-butylcatechol (membrane-bound (PPO-B) peach polyphenol oxidase with 2 mM SDS); 1.84 mM for 4-tert-butylcatechol (soluble (PPO-S) peach polyphenol oxidase with 2 mM SDS)
Specific activity: 0.063 µmol/min/mg (PPO-s soluble, crude extract); 0.079 µmol/min/mg (PPO-s soluble, supernatant 120000g); 0.096 µmol/min/mg (PPO-B membrane bound, 6% Triton-X-114); 0.22 µmol/min/mg (PPO-B membrane bound, ammoniun sulfate 25-80%); 0.45 µmol/min/mg (PPO-s soluble, ammoniun sulfate 25-80%)
Localisation: membrane; soluble
Source tissue: fruit
Molecular weight: 60000 Da (a partially denaturing SDS-PAGE reveals two very close bands of activity in both cases, but the Western blot performed on a totally denaturing SDS-PAGE, using polyclonal antibodies against bean PPO, reveals a single band in the membrane-bound fraction with a molecular mass of 60 kDa)
pH optimum: 6 (assay at)
pH range: 3.5-7.5 (enzyme activity toward 5 mM 4-tert-butylcatechol is determined in a range of pH from 3.5 to 7.5)
Temperature optimum: 25 °C (assay at)
pI: 5.7 (native isoelectric focusing identifies two acid isoforms of pI 5.7 and 5.8 for the soluble form and one isoform with pI 5.7 for the membrane-bound form); 5.8 (native isoelectric focusing identifies two acid isoforms of pI 5.7 and 5.8 for the soluble form and one isoform with pI 5.7 for the membrane-bound form)
Purification: partial purification, the membrane-bound PPO is extracted by solubilization with the detergent Triton X-114 followed by temperature-induced phase separation
Application: food industry (PPO is a very important enzyme in the food industry because during the processing of fruits and vegetables any wounding may cause cell disruption and lead to the formation of quinones, and their interaction with amino acids and proteins will enhance the brown color produced)
Names used: monophenol, o-diphenol: oxygen oxidoreductase; polyphenol oxidase; PPO; tyrosinase

Saeidian, S.; Keyhani, E.; Keyhani, J. Effect of ionic detergents, nonionic detergents, and chaotropic agents on polyphenol oxidase activity from dormant saffron (Crocus sativus L.) corms (2007), J. Agric. Food Chem., 55, 3713-3719.
Organisms: Crocus sativus
Reaction and mechanism: L-tyrosine + O2 = dopaquinone + H2O (catalyzes the hydroxylation of monophenols to o-diphenols (cresolase activity) and the oxidation of o-diphenols to o-quinones (catecholase activity))
Substrates and products: 4-methylcatechol + 1/2 O2 -> 4-methyl-1,2-benzoquinone + H2O; catechol + 1/2 O2 -> 1,2 benzoquinone + H2O; p-cresol + O2 + AH2 -> 4-methylcatechol + H2O + A
Activators (+): Sarkosyl (SDS and sarkosyl activate the cresolase activity, while only SDS activates the catecholase activity. The addition of up to 0.25 mM sarkosyl to the reaction mixture resulted in up to a 30% increase in the activity when p-cresol is used as the substrate); SDS (SDS and sarkosyl activate the cresolase activity, while only SDS activates the catecholase activity. The extent of stimulation depends on the concentration of detergent and reaches a maximum at 0.16 mM SDS)
Inhibitors (-): guanidine hydrochloride (up to 30% inhibition of the cresolase activity is observed upon addition of up to 10 mM guanidine hydrochloride, the inhibition remained at the same level in up to 16 mM guanidine hydrochloride. On the other hand, up to 55% inhibition of the catecholase activity is observed in 17 mM guanidine hydrochloride, a further increase in guanidine hydrochloride to 90 mM led to as much as 75% inhibition of the catecholase activity); over the same ranges of concentrations (0-30 microM for Triton X-100, 0-65 microM for Tween 20 and for Tween 80, and 0-83 microM for NP-40), no effect is observed on PPO activity when catechol is used as the substrate; NP-40 (leads to a decrease in the PPO activity, whether p-cresol or catechol is used as the substrate. 50% inhibition is observed in the presence of 68 microM NP-40); sodium cholate (in the presence of sodium cholate a decrease in PPO activity is observed when p-cresol is used as the substrate. The inhibition increases with increasing detergent concentration, until a plateau is reached. PPO activity is reduced to 50% of the control); sodium deoxycholate (in the presence of sodium deoxycholate, a decrease in PPO activity is observed when p-cresol is used as the substrate. The inhibition increases with increasing detergent concentration, until a plateau is reached. PPO activity is reduced to 50% of the control); Triton X-100 (leads to a decrease in the PPO activity, whether p-cresol or catechol is used as the substrate. With p-cresol as the substrate, up to 80% inhibition is observed in the presence of 30 microM Triton X-100); Tween 20 (leads to a decrease in the PPO activity, whether p-cresol or catechol is used as the substrate. 50% inhibition is observed in the presence of 40-65 microM Tween 20); Tween 80 (leads to a decrease in the PPO activity, whether p-cresol or catechol is used as the substrate. 60% inhibition is observed in the presence of 32-60 microM Tween 80); Urea (30% inhibition of cresolase activity is reached with 17 mM urea. No further inhibition is observed for up to 100 mM urea. When the catecholase activity is assayed in the presence of urea, up to 60% inhibition is observed in 0.5 mM urea, a further increase in urea concentration resulted in more inhibition)
Source tissue: corm
pH optimum: 6.7
Temperature range: 22-25 °C (assays are conducted at room temperature)
Storage: catecholase activity is only detectable on freshly collected fractions and is rapidly lost upon storage, whether at 4 or -20°C.
Purification: partially purified
Names used: polyphenol oxidase; PPO

Segovia-Bravo, K.A.; Jaren-Galan, M.; Garcia-Garcia, P.; Garrido-Fernandez, A. Characterization of polyphenol oxidase from the Manzanilla cultivar (Olea europaea pomiformis) and prevention of browning reactions in bruised olive fruits (2007), J. Agric. Food Chem., 55, 6515-6520.
Organisms: Olea europaea
Protein: manzanilla cultivar (Olea europaea pomiformis)
Substrates and products: 4-methylcatechol + 1/2 O2 -> 4-methyl-1,2-benzoquinone + H2O
Inhibitors (-): the inhibition of enzyme activity as a function of pH, temperature, and ascorbic acid is studied. The enzymatic activity increases with temperature (within the range studied) and is completely inhibited at pH values below 3.0 regardless of temperature. In alkaline conditions, the inhibitory pH level depends on temperature, at 8°C it is observed at pH above 9.0, whereas at 25°C, inhibition occurrs at pH values above 11.0. In any case, the browning reaction does not occur in the presence of ascorbic acid, and, theoretically, prevent browning in bruised olives
pH optimum: 6 (maximum activity)
pH range: the experiment is carried out only under the conditions of temperature (8 and 25°C) and pH (3.0 and 10.0 units) used in the PPO study, conditions at which the enzyme shows no activity or only a reduced proportion of it
Temperature range: the experiment is carried out only under the conditions of temperature (8 and 25°C) and pH (3.0 and 10.0 units) used in the PPO study, conditions at which the enzyme shows no activity or only a reduced proportion of it
Names used: polyphenol oxidase; PPO

Liu, L.; Cao, S.; Xie, B.; Sun, Z.; Li, X.; Miao, W. Characterization of polyphenol oxidase from litchi pericarp using (-)-epicatechin as substrate (2007), J. Agric. Food Chem., 55, 7140-7143.
Organisms: Litchi chinensis
Substrates and products: (-)-epicatechin + 1/2 O2 -> ? (the major endogenous polyphenol in litchi pericarp)
Inhibitors (-): ascorbic acid; glutathione (strong inhibitor even at low concentrations); L-cysteine (strong inhibitor even at low concentrations); results indicate that the inhibition mechanisms of thiol groups are different from those of halide salts; NaF (inhibits moderately)
Ki: Ki value increases with temperature and the results suggest that the enzyme is unstable above 45°C
IC50: 0.13 mM for L-cysteine; 0.19 mM for glutathione; 16.84 mM for NaF
KM: 0.65 mM for (-)-epicatechin
Source tissue: pericarp
pH optimum: the activity of the PPO is highly pH-dependent; 7.5 (optimum pH for PPO activity with (-)-epicatechin as a substrate)
pH range: 3.5-8 (measuring effect of pH on PPO activity and stability)
Temperature optimum: 45 °C
Temperature range: 15-75 °C (determine optimum temperature and thermostability)
pH stability: 6-8 (enzyme is stable in the pH range of 6.0-8.0)
Thermal stability: from thermostability studies, the Ki value increases with temperature and the results suggest that the enzyme is unstable above 45°C. Above 45°C, the PPO activity decreases with increasing temperature. Strong evidence that the denaturalization temperature of PPO is near 70°C
Names used: cresolase; monophenol monooxygenase; polyphenol oxidase; PPO

Prieto, H.; Utz, D.; Castro, A.; Aguirre, C.; Gonzalez-Agueero, M.; Valdes, H.; Cifuentes, N.; Defilippi, B.G.; Zamora, P.; Zuniga, G.; Campos-Vargas, R. Browning in Annona cherimola fruit: role of polyphenol oxidase and characterization of a coding sequence of the enzyme (2007), J. Agric. Food Chem., 55, 9208-9218.
Organisms: Annona cherimola
Protein: Cherimoya fruit var. Concha Lisa
Reaction and mechanism: L-tyrosine + O2 = dopaquinone + H2O (PPO catalyzes the hydroxylation of monophenols to o-diphenols (EC 1.14.18.1) throughout a cresolase/monophenolase activity and a subsequent oxidation of these o-diphenols to the corresponding o-quinones (EC 1.10.3.1) by a catecholase/diphenolase activity)
Source tissue: fruit (ripe and unripe, flesh and rind); PPO mRNA transcript quantification in different cherimoya organs is studied
Molecular weight: 67810 Da (calculated)
pI: 6.43 (calculated)
Names used: polyphenol oxidase; PPO

Schmitz, G.E.; Sullivan, M.L.; Hatfield, R.D. Three polyphenol oxidases from red clover (Trifolium pratense) differ in enzymatic activities and activation properties (2008), J. Agric. Food Chem., 56, 272-280.
Organisms: Trifolium pratense
Protein: PPO3 (Q84YH9), PPO2 (Q84YI0), PPO1 (Q84YI1) (PPO3 (Q84YH9): PPO3, polyphenol oxidase (EC 1.10.3.1) (EC 1.14.18.1); PPO2 (Q84YI0): PPO2, polyphenol oxidase (EC 1.10.3.1) (EC 1.14.18.1); PPO1 (Q84YI1): PPO1)
Substrates and products: (+)-catechin + 1/2 O2 -> ?; (-)-epicatechin + 1/2 O2 -> ?; caffeic acid + 1/2 O2 -> caffeoyl quinone + H2O; catechol + 1/2 O2 -> 1,2-benzoquinone + H2O; chlorogenic acid + 1/2 O2 -> chlorogenoquinone + H2O; dopamine + 1/2 O2 -> dopaminequinone + H2O
Specific activity: 0.0204 µmol/min/mg (values shown are normalized to the specific activity (in nmol/s mg) of each PPO for caffeic acid (LtPPO2: 0.34)); 0.09 µmol/min/mg (values shown are normalized to the specific activity of each PPO for caffeic acid (LtPPO3: 1.5 nmol/s mg)); 0.216 µmol/min/mg (values shown are normalized to the specific activity of each PPO for caffeic acid (LtPPO1: 3.6 nmol/s mg)); 0.348 µmol/min/mg (values shown are normalized to the specific activity (in nmol/s mg) of each PPO for caffeic acid (AcPPO2: 5.8)); 4.08 µmol/min/mg (values shown are normalized to the specific activity (in nmol/s mg) of each PPO for caffeic acid (AcPPO3, 68 nmol/s mg)); 5.94 µmol/min/mg (values shown are normalized to the specific activity (in nmol/s mg) of each PPO for caffeic acid (AcPPO1: 99 nmol/s mg))
Molecular weight: several minor bands (50, 37, and 35 kDa) are observed in PPO2-expressed in alfalfa; 44000-47000 Da (two protein bands (approximately 44-47 kDa) appear in transgenic alfalfa expressing PPO3); 45000 Da (by 1-2 days of incubation, an additional protein band of approximately 45 kDa becomes visible in extracts of red clover and transgenic alfalfa expressing PPO1 or PPO2); 65000 Da (PPOs expressed in transgenic alfalfa and Trifolium pratense)
pH optimum: 5.1 (for PPO3, activation of the PPOs shifts the pH optima to 7); 5.5 (for PPO1, activation of the PPOs shifts the pH optima to 7); 6.9 (for PPO2, activation of the PPOs shifts the pH optima to 7)
Thermal stability: PPO1 appears to be more stable at high temperatures than PPO2 or PPO3
Cloning: the cDNAs encoding three red clover PPOs are expressed individually in alfalfa (Medicago sativa L.); the cDNAs encoding three Trifolium pratensePPOs are expressed individually in alfalfa (Medicago sativa L.)
Names used: polyphenol oxidase; PPO; PPO1; PPO2; PPO3

Winters, A.L.; Minchin, F.R.; Michaelson-Yeates, T.P.; Lee, M.R.; Morris, P. Latent and active polyphenol oxidase (PPO) in red clover (Trifolium pratense) and use of a low PPO mutant to study the role of PPO in proteolysis reduction (2008), J. Agric. Food Chem., 56, 2817-2824.
Organisms: Trifolium pratense
Protein: cv. Milvus, red clover
Substrates and products: phaselic acid + 1/2 O2 -> (2S)-2-[[(2E)-3-(3,4-dioxocyclohexa-1,5-dien-1-yl)prop-2-enoyl]oxy]butanedioic acid + H2O
Activators (+): 4-methylcatechol (effect of a range of diphenol treatments on the activation of latent red clover PPO tested. 23.0% activation); caffeic acid (effect of a range of diphenol treatments on the activation of latent red clover PPO tested. 91.9% activation); catechol (effect of a range of diphenol treatments on the activation of latent red clover PPO tested. minus 1.6% activation); chlorogenic acid (effect of a range of diphenol treatments on the activation of latent red clover PPO tested. 33.1% activation); extract without inhibitor (effect of a range of diphenol treatments on the activation of latent red clover PPO tested. 82.3% activation); SDS (effect of a range of diphenol treatments on the activation of latent red clover PPO tested.100% activation)
Source tissue: leaf
Variants: low PPO mutant with greatly reduced levels of PPO activity (low PPO mutant, LP)
Names used: polyphenol oxidase; PPO

Flurkey, A.; Cooksey, J.; Reddy, A.; Spoonmore, K.; Rescigno, A.; Inlow, J.; Flurkey, W.H. Enzyme, protein, carbohydrate, and phenolic contaminants in commercial tyrosinase preparations: potential problems affecting tyrosinase activity and inhibition studies (2008), J. Agric. Food Chem., 56, 4760-4768.
Organisms: Agaricus bisporus
Protein: PPO2 (O42713)
Substrates and products: L-dopa + 1/2 O2 -> L-dopaquinone + H2O
Inhibitors (-): 4-hexylresorcinol; ammonium tetramolybdate; esculetin; kojic acid; Methimazole; Salicylhydroxamic acid; tropolone
IC50: 0.0008 mM for Salicylhydroxamic acid (Worthington mushroom tyrosinase (WMT, crude powder, lot 33H6588Q)); 0.0009 mM for Salicylhydroxamic acid (Sigma mushroom tyrosinase (SMT, partially purified)); 0.0012 mM for Salicylhydroxamic acid (Sigma mushroom tyrosinase (SMT, crude powder, lot 105k7026)); 0.0013 mM for tropolone (Sigma mushroom tyrosinase (SMT, crude powder, lot 105k7026)); 0.0017 mM for tropolone (Sigma mushroom tyrosinase (SMT, partially purified)); 0.0025 mM for 4-hexylresorcinol (Sigma mushroom tyrosinase (SMT, partially purified)); 0.0075 mM for ammonium tetramolybdate (Sigma mushroom tyrosinase (SMT, partially purified)); 0.018 mM for 4-hexylresorcinol (Sigma mushroom tyrosinase (SMT, crude powder, lot 105k7026)); 0.025 mM for kojic acid (Sigma mushroom tyrosinase (SMT, partially purified)); 0.028 mM for ammonium tetramolybdate (Sigma mushroom tyrosinase (SMT, crude powder, lot 105k7026)); 0.03 mM for kojic acid (Sigma mushroom tyrosinase (SMT, crude powder, lot 105k7026)); 0.04 mM for Methimazole (Sigma mushroom tyrosinase (SMT, crude powder, lot 105k7026)); 0.045 mM for kojic acid (Worthington mushroom tyrosinase (WMT, crude powder, lot 33H6588Q)); 0.047 mM for Methimazole (Sigma mushroom tyrosinase (SMT, partially purified)); 0.21 mM for esculetin (Worthington mushroom tyrosinase (WMT, crude powder, lot 33H6588Q)); 0.225 mM for esculetin (Sigma mushroom tyrosinase (SMT, crude powder, lot 105k7026))
KM: 0.25 mM for Dopa (Sigma mushroom tyrosinase (SMT, crude powder, lot 105k7026)); 0.46 mM for Dopa (Worthington mushroom tyrosinase (WMT, crude powder, lot 33H6588Q))
Specific activity: 498 µmol/min/mg (Worthington mushroom tyrosinase (WMT, crude powder, lot 33H6588Q) (units/mg of powder), WMT and SMT show different levels of tyrosinase activity per milligram of powder); 1700 µmol/min/mg (Sigma mushroom tyrosinase (SMT, crude powder, lot 105k7026) (units/mg of powder), WMT and SMT show different levels of tyrosinase activity per milligram of powder)
Source tissue: commercial preparation (Worthington mushroom tyrosinase (WMT, crude powder, lot 33H6588Q) and Sigma mushroom tyrosinase (SMT, crude powder, lot 105k7026))
Subunits: x * 45000, SDS-PAGE
Molecular weight: 45000 Da (x * 45000, SDS-PAGE)
Purification: partial purification of tyrosinase
Names used: monophenol, o-diphenol:oxygen oxido-reductase; PPO2; tyrosinase

Masuda, T.; Odaka, Y.; Ogawa, N.; Nakamoto, K.; Kuninaga, H. Identification of geranic acid, a tyrosinase inhibitor in lemongrass (Cymbopogon citratus) (2008), J. Agric. Food Chem., 56, 597-601.
Organisms: Agaricus bisporus
Substrates and products: L-dopa + 1/2 O2 -> L-dopaquinone + H2O
Inhibitors (-): 3-methylcrotonic acid; angelic acid; crotonic acid; farnesic acid; geranial; geranic acid (in lemongrass (Cymbopogon citratus)); geranic acid ethyl amide; geranic acid ethyl ester; geranic acid ethylene glycol ester; geraniol; isovaleric acid; Methacrylic acid; tiglic acid; trans-geranic acid
IC50: 0.11 mM for farnesic acid; 0.14 mM for trans-geranic acid (isomer 1); 1.62 mM for geranial; 1.7 mM for 3-methylcrotonic acid; 2.3 mM for trans-geranic acid (isomer 2)
Source tissue: commercial preparation
Names used: tyrosinase

Marles, M.A.; Vandenberg, A.; Bett, K.E. Polyphenol Oxidase Activity and Differential Accumulation of Polyphenolics in Seed Coats of Pinto Bean (Phaseolus vulgaris L.) Characterize Postharvest Color Changes (2008), J. Agric. Food Chem., 56, 7049-7056.
Organisms: Phaseolus vulgaris
Protein: pinto bean, CDC Pintium and 1533-15
Source tissue: seed coat
Names used: polyphenol oxidase; PPO; tyrosinase

Han, H.Y.; Lee, J.R.; Xu, W.A.; Hahn, M.J.; Yang, J.M.; Park, Y.D. Effect of Cl- on tyrosinase: complex inhibition kinetics and biochemical implication (2007), J. Biomol. Struct. Dyn., 25, 165-171.
Organisms: Homo sapiens
Substrates and products: 5,6-dihydroxyindole + 1/2 O2 -> 1H-indole-5,6-dione + H2O; L-dopa + 1/2 O2 -> L-dopaquinone + H2O; L-tyrosine + O2 + AH2 -> L-dopa + H2O + A
Inhibitors (-): Cl- (enzyme added to substrate L-dopa, that is mixed with various concentrations of NaCl in 0.05 M sodium phosphate buffer, pH 7.0. When the NaCl concentration reaches to 600 mM, almost all the enzyme activity is abolished. Cl- induced inhibition of human tyrosinase, Cl- inhibits tyrosinase in a slope-parabolic competitive manner. TXM13 originated tyrosinase and the overexpressed human tyrosinase in HEK293 cells are inhibited. The inhibition by Cl- is reversible)
Ki: 17 mM for Cl- (human tyrosinase source TXM13 pigment cell); 38.9 mM for Cl- (human tyrosinase source HEK293-TYR)
IC50: 155 mM for Cl- (human tyrosinase source TXM13 pigment cell); 164 mM for Cl- (human tyrosinase source HEK293-TYR)
KM: 0.48 mM for L-Dopa (human tyrosinase source HEK293-TYR); 0.49 mM for L-Dopa (human tyrosinase source TXM13 pigment cell)
Localisation: cytoplasm (The immunocytochemistry shows that the ectopic tyrosinase is located in the cytoplasm, it is propably the membrane-bounded form since no detection of enzyme activity with the soluble solution without Triton X-100 is possible, nor is it found in Western blotting)
Source tissue: HEK-293 cell; TXM13 cell (prepared from the TXM13 melanotic cells as well as from cells that had undergone gene transfection)
pH optimum: 7 (assay at)
Temperature optimum: 37 °C (assay at)
Cloning: tyrosinase gene transfection, by calcium-phosphate precipitation method, into HEK293 cell significantly down-regulates the expression levels of solute carrier family 12, member 4 and 7, which are known to be Cl- transporters. Observation of significant pigmentation of the HEK293 cells
Names used: monophenol, dihydroxyphenylalanine:oxygen oxidoreductase (copper binding metalloenzyme); tyrosinase (plays a core role in melanogenesis)

Selinheimo, E.; NiEidhin, D.; Steffensen, C.; Nielsen, J.; Lomascolo, A.; Halaouli, S.; Record, E.; OBeirne, D.; Buchert, J.; Kruus, K. Comparison of the characteristics of fungal and plant tyrosinases (2007), J. Biotechnol., 130, 471-480.
Organisms: Agaricus bisporus, Malus domestica, Trametes sanguinea, Trichoderma reesei, Solanum tuberosum
Protein: PPO2 (O42713) [Agaricus bisporus]; PPO (Q41428) (tyrosinases from apple, potato, the white rot fungus Pycnoporus sanguineus, the filamentous fungus Trichoderma reesei and the edible mushroom Agaricus bisporus are compared for their biochemical characteristics) [Solanum tuberosum]
Substrates and products: (+)-catechin hydrate + 1/2 O2 -> ? [Trichoderma reesei, Trametes sanguinea, Malus domestica, Agaricus bisporus, Solanum tuberosum]; (-)-epicatechin + 1/2 O2 -> ? [Trichoderma reesei, Trametes sanguinea, Malus domestica, Agaricus bisporus, Solanum tuberosum]; caffeic acid + 1/2 O2 -> caffeoyl quinone + H2O [Trichoderma reesei, Malus domestica, Agaricus bisporus, Solanum tuberosum]; caffeic acid + 1/2 O2 -> caffeoyl quinone + H2O (diphenolic caffeic acid is oxidized relatively fast by all tyrosinases, except only moderately by tyrosinase from Pycnoporus sanguineus) [Trametes sanguinea]; D-dopa + 1/2 O2 -> D-dopaquinone + H2O (L-forms of dopa and tyrosine are much better substrates than the corresponding D-forms) [Trichoderma reesei, Trametes sanguinea]; D-dopa + 1/2 O2 -> D-dopaquinone + H2O (L-forms of dopa and tyrosine are much better substrates than the corresponding D-forms. Because the activity of the tyrosinase on tyrosine is practically nondetectable, no significant differences between the oxidation rates on the D-, DL- and D-forms of tyrosine can be measured for tyrosinase) [Malus domestica]; D-dopa + 1/2 O2 -> D-dopaquinone + H2O (tyrosinase oxidizes L- and D-forms with similar rate) [Agaricus bisporus, Solanum tuberosum]; D-tyrosine + O2 + AH2 -> D-dopa + H2O + A (L-forms of dopa and tyrosine are much better substrates than the corresponding D-forms) [Trichoderma reesei, Trametes sanguinea]; D-tyrosine + O2 + AH2 -> D-dopa + H2O + A (L-forms of dopa and tyrosine are much better substrates than the corresponding D-forms. Because the activity of the tyrosinase on tyrosine is practically nondetectable, no significant differences between the oxidation rates on the D-, DL- and D-forms of tyrosine can be measured for tyrosinase) [Malus domestica]; D-tyrosine + O2 + AH2 -> D-dopa + H2O + A (tyrosinase oxidizes L- and D-forms with similar rate) [Agaricus bisporus, Solanum tuberosum]; DL-dopa + 1/2 O2 -> DL-dopaquinone + H2O (L-forms of dopa and tyrosine are much better substrates than the corresponding D-forms) [Trichoderma reesei, Trametes sanguinea]; DL-dopa + 1/2 O2 -> DL-dopaquinone + H2O (L-forms of dopa and tyrosine are much better substrates than the corresponding D-forms. Because the activity of the tyrosinase on tyrosine is practically nondetectable, no significant differences between the oxidation rates on the D-, DL- and D-forms of tyrosine can be measured for tyrosinase) [Malus domestica]; DL-dopa + 1/2 O2 -> DL-dopaquinone + H2O (tyrosinase oxidizes L- and D-forms with similar rate) [Agaricus bisporus, Solanum tuberosum]; DL-tyrosine + O2 + AH2 -> DL-dopa + H2O + A (L-forms of dopa and tyrosine are much better substrates than the corresponding D-forms) [Trichoderma reesei, Trametes sanguinea]; DL-tyrosine + O2 + AH2 -> DL-dopa + H2O + A (L-forms of dopa and tyrosine are much better substrates than the corresponding D-forms. Because the activity of the tyrosinase on tyrosine is practically nondetectable, no significant differences between the oxidation rates on the D-, DL- and D-forms of tyrosine can be measured for tyrosinase) [Malus domestica]; DL-tyrosine + O2 + AH2 -> DL-dopa + H2O + A (tyrosinase oxidizes L- and D-forms with similar rate) [Agaricus bisporus, Solanum tuberosum]; L-dopa + 1/2 O2 -> L-dopaquinone + H2O (L-forms of dopa and tyrosine are much better substrates than the corresponding D-forms) [Trichoderma reesei, Trametes sanguinea]; L-dopa + 1/2 O2 -> L-dopaquinone + H2O (L-forms of dopa and tyrosine are much better substrates than the corresponding D-forms. Because the activity of the tyrosinase on tyrosine is practically nondetectable, no significant differences between the oxidation rates on the D-, DL- and D-forms of tyrosine can be measured for tyrosinase) [Malus domestica]; L-dopa + 1/2 O2 -> L-dopaquinone + H2O (tyrosinase oxidizes L- and D-forms with similar rate) [Agaricus bisporus, Solanum tuberosum]; L-tyrosine + O2 + AH2 -> L-dopa + H2O + A (L-forms of dopa and tyrosine are much better substrates than the corresponding D-forms) [Trichoderma reesei, Trametes sanguinea]
Substrates and products: L-tyrosine + O2 + AH2 -> L-dopa + H2O + A (tyrosinase oxidizes L- and D-forms with similar rate) [Agaricus bisporus, Solanum tuberosum]; accepts both mono- and diphenols as substrates. The hydroxylation ability of the enzyme is also referred to cresolase or monophenolase activity (EC 1.14.18.1), and the oxidation ability to catecholase or diphenolase activity (EC 1.10.3.1). The tyrosinases generally have noticeably lower activity on monophenols than on di- or triphenols, the activity of tyrosinase from Pycnoporus sanguineus on tyrosine is particularly low. Ferulic acid is not a substrate to any of the tyrosinases. The substrate p-coumaric acid is rapidly oxidized only by tyrosinase from Trichoderma reesei [Trametes sanguinea]; accepts both mono- and diphenols as substrates. The hydroxylation ability of the enzyme is also referred to cresolase or monophenolase activity (EC 1.14.18.1), and the oxidation ability to catecholase or diphenolase activity (EC 1.10.3.1). The tyrosinases generally have noticeably lower activity on monophenols than on di- or triphenols. Ferulic acid is not a substrate to any of the tyrosinases. The substrate p-coumaric acid is rapidly oxidized only by tyrosinase from Trichoderma reesei [Agaricus bisporus, Solanum tuberosum]; accepts both mono- and diphenols as substrates. The hydroxylation ability of the enzyme is also referred to cresolase or monophenolase activity (EC 1.14.18.1), and the oxidation ability to catecholase or diphenolase activity (EC 1.10.3.1). The tyrosinases generally have noticeably lower activity on monophenols than on di- or triphenols. The activity of tyrosinase on tyrosine is particularly low. Ferulic acid is not a substrate to any of the tyrosinases. The substrate p-coumaric acid is rapidly oxidized only by tyrosinase from Trichoderma reesei [Malus domestica]; accepts both mono- and diphenols as substrates. The hydroxylation ability of the enzyme is also referred to cresolase or monophenolase activity (EC 1.14.18.1), and the oxidation ability to catecholase or diphenolase activity (EC 1.10.3.1). The tyrosinases generally have noticeably lower activity on monophenols than on di- or triphenols. Tyrosinase from Trichoderma reesei shows the best ability to crosslink alpha-casein. Tyrosinase from Trichoderma reesei also has the highest activity on most of the tested monophenols, and shows noticeable short lag periods prior to the oxidation. Ferulic acid is not a substrate to any of the tyrosinases [Trichoderma reesei]; p-coumaric acid + O2 + AH2 -> caffeic acid + H2O + A (p-coumaric acid is rapidly oxidized only by tyrosinase from Trichoderma reesei) [Trichoderma reesei]; p-cresol + O2 -> 4-methylpyrocatechol + H2O (relatively well oxidized) [Solanum tuberosum]; p-cresol + O2 + AH2 -> 4-methylpyrocatechol + H2O + A [Trichoderma reesei, Trametes sanguinea, Agaricus bisporus]; p-cresol + O2 + AH2 -> 4-methylpyrocatechol + H2O + A (relatively well oxidized by tyrosinase) [Malus domestica]; p-tyrosol + O2 + AH2 -> 2-(3,4-dihydroxyphenyl)ethanol + H2O + A [Trichoderma reesei, Trametes sanguinea, Agaricus bisporus]; p-tyrosol + O2 + AH2 -> 2-(3,4-dihydroxyphenyl)ethanol + H2O + A (relatively well oxidized) [Solanum tuberosum]; p-tyrosol + O2 + AH2 -> 2-(3,4-dihydroxyphenyl)ethanol + H2O + A (relatively well oxidized by tyrosinase) [Malus domestica]; phenol + O2 + AH2 -> o-dihydroxybenzene + H2O + A [Trichoderma reesei, Trametes sanguinea]; phenol + O2 + AH2 -> catechol + H2O + A [Malus domestica, Agaricus bisporus, Solanum tuberosum]; pyrocatechol + 1/2 O2 -> 1,2-benzoquinone + H2O [Trichoderma reesei, Trametes sanguinea, Malus domestica, Agaricus bisporus, Solanum tuberosum]; pyrogallol + 1/2 O2 -> ? [Trichoderma reesei, Trametes sanguinea, Malus domestica, Agaricus bisporus, Solanum tuberosum]; tyramine + O2 -> 4-(2-aminoethyl)cyclohexa-3,5-diene-1,2-dione + H2O [Trichoderma reesei, Trametes sanguinea, Malus domestica, Agaricus bisporus, Solanum tuberosum]
Inhibitors (-): 2-mercaptoethanol [Agaricus bisporus, Solanum tuberosum, Trametes sanguinea, Trichoderma reesei]; benzaldehyde [Agaricus bisporus, Malus domestica, Solanum tuberosum, Trametes sanguinea, Trichoderma reesei]; beta-mercaptoethanol [Malus domestica]; EDTA [Agaricus bisporus, Malus domestica, Solanum tuberosum, Trametes sanguinea, Trichoderma reesei]; glutathione [Agaricus bisporus, Malus domestica, Solanum tuberosum, Trametes sanguinea, Trichoderma reesei]; kojic acid [Agaricus bisporus, Malus domestica, Solanum tuberosum, Trametes sanguinea, Trichoderma reesei]; NaCl [Agaricus bisporus, Malus domestica, Solanum tuberosum, Trametes sanguinea, Trichoderma reesei]; SDS [Agaricus bisporus, Malus domestica, Solanum tuberosum, Trametes sanguinea, Trichoderma reesei]; Sodium azide [Agaricus bisporus, Malus domestica, Solanum tuberosum, Trametes sanguinea, Trichoderma reesei]
Source tissue: commercial preparation [Agaricus bisporus]
Subunits: tetramer (2 * 13400 + 2 * 43000, SDS-PAGE) [Agaricus bisporus]
Molecular weight: 13400 Da (2 * 13400 + 2 * 43000, SDS-PAGE) [Agaricus bisporus]; 43000 Da (2 * 13400 + 2 * 43000, SDS-PAGE) [Agaricus bisporus]; 43500 Da (determined by mass spectrometry) [Trichoderma reesei]; 45000 Da (determined by SDS-PAGE) [Trametes sanguinea, Malus domestica, Solanum tuberosum]; 112800 Da [Agaricus bisporus]
pH optimum: 6-7 (pH-optimum) [Agaricus bisporus]; 6-6.5 (pH-optimum) [Malus domestica, Solanum tuberosum]; 6.5-7 (pH-optimum) [Trametes sanguinea]; 7 (enzyme activity assay at) [Trichoderma reesei, Trametes sanguinea, Malus domestica, Agaricus bisporus, Solanum tuberosum]; 8-9.5 (pH-optimum) [Trichoderma reesei]
pH range: 5-8 (active at this pH-range) [Trametes sanguinea]; 5.5-8.5 (active at this pH-range) [Solanum tuberosum]; 5.5-8 (active at this pH-range) [Malus domestica]; 6-10 (active at this pH-range) [Trichoderma reesei]
Temperature optimum: 25 °C (enzyme activity assay at) [Trichoderma reesei, Trametes sanguinea, Malus domestica, Agaricus bisporus, Solanum tuberosum]
pI: 4.55 [Trametes sanguinea]; 4.75 [Agaricus bisporus]; 9 [Trichoderma reesei]
Names used: AbPPO1 [Agaricus bisporus]; monophenol, o-diphenol:oxygen oxidoreductase [Trichoderma reesei, Trametes sanguinea, Malus domestica, Agaricus bisporus, Solanum tuberosum]; polyphenol oxidase [Trichoderma reesei, Trametes sanguinea, Malus domestica, Agaricus bisporus, Solanum tuberosum]; PotPPO [Solanum tuberosum]; tyrosinase [Trichoderma reesei, Trametes sanguinea, Malus domestica, Agaricus bisporus, Solanum tuberosum]